MNXR203622: reaction in the MetaNetX namespace

Reaction: 2 reduced [NADPH--hemoprotein reductase] (MNXM1090405) + 12-deshydroxyl okaramine E (MNXM1412212) + 2 O2 (MNXM735438) = 2 oxidized [NADPH--hemoprotein reductase] (MNXM1090406) + 3-desmethyl okaramine B (MNXM1412213) + 2 H2O (WATER)
Not balanced or not checked.
Compounds:
- reduced [NADPH--hemoprotein reductase] (MNXM1090405; rheaG:11964)
- 12-deshydroxyl okaramine E (MNXM1412212; chebi:232466), C32H32N4O3, charge 0, SMILES CC1C(C)(C)N2C3=CC=CC=C3[C@@]3(O)C[C@H]4C(=O)N5/C=C\C(C)(C)C6=C(/C=C\5C(=O)N4[C@@]123)C1=C(C=CC=C1)N6
- O2 (MNXM735438; chebi:15379), O2, charge 0, SMILES O=O
- oxidized [NADPH--hemoprotein reductase] (MNXM1090406; rheaG:11965)
- 3-desmethyl okaramine B (MNXM1412213; chebi:232467), C32H32N4O5, charge 0, SMILES C[C@@H]1C(C)(C)N2C3=CC=CC=C3[C@]3(O)[C@H](O)[C@]4(O)C(=O)N5/C=C\C(C)(C)C6=C(/C=C\5C(=O)N4[C@]123)C1=C(C=CC=C1)N6
- H2O (WATER; mnx:WATER), H2O, charge 0, SMILES [H]O[H]

The same reaction in each source database:
- Rhea 82711: 12-deshydroxyl okaramine E + 2 reduced [NADPH--hemoprotein reductase] + 2 O2 = 3-desmethyl okaramine B + 2 oxidized [NADPH--hemoprotein reductase] + 2 H2O + 2 H(+)
